Organism: Homo sapiens

Regulation collected from pathway and interaction resources:
- AR (Androgen receptor) regulates transcription of [this gene product] [HTRIdb; PMID 20610535]
- Small molecules without a cited paper, each acts on [this gene product]: 4212 [CancerDrugsDB]

Intercellular roles and location: intracellular

Target: C10orf67
Identifier: Q8IYJ2
Protein name: Uncharacterized protein C10orf67, mitochondrial